Synthesis pathway of target compounds
Design and Synthesis of New Benzothiazole Compounds as Selective hMAO-B Inhibitors. Sinem Ilgın, et al. Molecules. 2017 Dec;22(12):2187. PMC6149824, S1
